Trak2 (MGI:MGI:1918077)
Organism: Mus musculus
Type: Gene Ontology causal activity model

Annotated activities:
- Trak2 has GABA receptor binding [GO_REF:0000008]
Other statements:
- Trak2 (located in cytoplasm) [GO_REF:0000008]
- Trak2 (located in nucleus) [GO_REF:0000008]
- Trak2 (located in plasma membrane) [GO_REF:0000008]